Left side:
- (4R)-hydroxysphinganine [phytosphingosine(1+)]: CHEBI:64124; formula C18H40NO3, charge 1; SMILES CCCCCCCCCCCCCC[C@@H](O)[C@@H](O)[C@@H]([NH3+])CO
- a fatty acyl-CoA [fatty acyl-CoA(4−)]: CHEBI:77636; formula C22H31N7O17P3SR, charge -4; SMILES *C(=O)SCCNC(=O)CCNC(=O)[C@H](O)C(C)(C)COP(=O)([O-])OP(=O)([O-])OC[C@H]1O[C@@H](n2cnc3c(N)ncnc32)[C@H](O)[C@@H]1OP(=O)([O-])[O-]
Right side:
- an N-acyl-(4R)-4-hydroxysphinganine [N-acylphytosphingosine]: CHEBI:31998; formula C19H38NO4R, charge 0; SMILES *C(=O)N[C@@H](CO)[C@H](O)[C@H](O)CCCCCCCCCCCCCC
- CoA [coenzyme A(4−)]: CHEBI:57287; formula C21H32N7O16P3S, charge -4; SMILES CC(C)(COP(=O)([O-])OP(=O)([O-])OC[C@H]1O[C@@H](n2cnc3c(N)ncnc32)[C@H](O)[C@@H]1OP(=O)([O-])[O-])[C@@H](O)C(=O)NCCC(=O)NCCS
- H(+) [hydron]: CHEBI:15378; formula H, charge 1; SMILES [H+]
Reaction SMILES (left to right): CCCCCCCCCCCCCC[C@@H](O)[C@@H](O)[C@@H]([NH3+])CO.*C(=O)SCCNC(=O)CCNC(=O)[C@H](O)C(C)(C)COP(=O)([O-])OP(=O)([O-])OC[C@H]1O[C@@H](N2C=NC3=C2N=CN=C3N)[C@H](O)[C@@H]1OP(=O)([O-])[O-]>>*C(=O)N[C@@H](CO)[C@H](O)[C@H](O)CCCCCCCCCCCCCC.CC(C)(COP(=O)([O-])OP(=O)([O-])OC[C@H]1O[C@@H](N2C=NC3=C2N=CN=C3N)[C@H](O)[C@@H]1OP(=O)([O-])[O-])[C@@H](O)C(=O)NCCC(=O)NCCS.[H+]
Status: approved, chemically balanced.

Enzymes curated in Swiss-Prot (4 proteins, 2 organisms):
- Arabidopsis thaliana (Mouse-ear cress): LOH3, Ceramide synthase 1 LOH3 (Q6NQI8; physiological direction left-to-right; experimental; PMID:21666002, PMID:21883234, PMID:26635357); LOH1, Ceramide synthase LOH1 (Q9LDF2; physiological direction left-to-right; experimental; PMID:21666002, PMID:21883234, PMID:26635357)
- Saccharomyces cerevisiae (strain ATCC 204508 / S288c) (Baker's yeast): LAC1, Ceramide synthase LAC1 (P28496; physiological direction left-to-right; experimental; PMID:11694577); LAG1, Ceramide synthase LAG1 (P38703; physiological direction left-to-right; experimental; PMID:11694577)

Literature: PMID:11387200, PMID:31916624, PMID:11694577

These participants make up RHEA:35651: (4R)-hydroxysphinganine + a fatty acyl-CoA = an N-acyl-(4R)-4-hydroxysphinganine + CoA + H(+)
Specific form of: a sphingoid base + a fatty acyl-CoA = an N-acyl-sphingoid base + CoA + H(+) (RHEA:53424)
General form of 8 reaction(s):
- hexacosanoyl-CoA + (4R)-hydroxysphinganine = N-hexacosanoyl-(4R)-hydroxysphinganine + CoA + H(+) (RHEA:33339)
- 2-hydroxyhexacosanoyl-CoA + (4R)-hydroxysphinganine = N-(2-hydroxyhexacosanyl)-(4R)-hydroxysphinganine + CoA + H(+) (RHEA:33487)
- tetracosanoyl-CoA + (4R)-hydroxysphinganine = N-tetracosanoyl-(4R)-hydroxysphinganine + CoA + H(+) (RHEA:33595)
- (4R)-hydroxysphinganine + octadecanoyl-CoA = N-octadecanoyl-(4R)-hydroxysphinganine + CoA + H(+) (RHEA:64000)
- (4R)-hydroxysphinganine + hexadecanoyl-CoA = N-hexadecanoyl-(4R)-hydroxysphinganine + CoA + H(+) (RHEA:64008)
- (13Z)-docosenoyl-CoA + (4R)-hydroxysphinganine = N-(13Z-docosenoyl)-4R-hydroxysphinganine + CoA + H(+) (RHEA:64052)
- (4R)-hydroxysphinganine + eicosanoyl-CoA = N-eicosanoyl-(4R)-hydroxysphinganine + CoA + H(+) (RHEA:65604)
- docosanoyl-CoA + (4R)-hydroxysphinganine = N-docosanoyl-(4R)-hydroxysphinganine + CoA + H(+) (RHEA:65608)
